A drug

Properties
Formula: C18H14Cl4N2O. HNO3
Exact mass: 476.9817
Mol weight: 479.13

Efficacy
Antifungal, Ergosterol biosynthesis inhibitor

Diseases
Vulvovaginal candidiasis

Targets
sterol 14alpha-demethylase

Pathways of the targets
Steroid biosynthesis (ko00100)

Interactions
CYP inhibition: CYP2C9, CYP3A

Class
Antifungal
DG01883  Imidazole antifungal
Metabolizing enzyme inhibitor
DG01643  CYP2C9 inhibitor
DG02852  CYP3A/CYP3A4 inhibitor

Name of this drug: Miconazole nitrate (JP19/USP)
KEGG drug D00882
Also called: Micatin (TN); Monistat (TN)

Classification
Anatomical Therapeutic Chemical (ATC) classification > A ALIMENTARY TRACT AND METABOLISM > A01 STOMATOLOGICAL PREPARATIONS > A01A STOMATOLOGICAL PREPARATIONS > A01AB Antiinfectives and antiseptics for local oral treatment > A01AB09 Miconazole
Anatomical Therapeutic Chemical (ATC) classification > A ALIMENTARY TRACT AND METABOLISM > A07 ANTIDIARRHEALS, INTESTINAL ANTIINFLAMMATORY/ANTIINFECTIVE AGENTS > A07A INTESTINAL ANTIINFECTIVES > A07AC Imidazole derivatives > A07AC01 Miconazole
Anatomical Therapeutic Chemical (ATC) classification > D DERMATOLOGICALS > D01 ANTIFUNGALS FOR DERMATOLOGICAL USE > D01A ANTIFUNGALS FOR TOPICAL USE > D01AC Imidazole and triazole derivatives > D01AC02 Miconazole
Anatomical Therapeutic Chemical (ATC) classification > G GENITO URINARY SYSTEM AND SEX HORMONES > G01 GYNECOLOGICAL ANTIINFECTIVES AND ANTISEPTICS > G01A ANTIINFECTIVES AND ANTISEPTICS, EXCL. COMBINATIONS WITH CORTICOSTEROIDS > G01AF Imidazole derivatives > G01AF04 Miconazole
Anatomical Therapeutic Chemical (ATC) classification > J ANTIINFECTIVES FOR SYSTEMIC USE > J02 ANTIMYCOTICS FOR SYSTEMIC USE > J02A ANTIMYCOTICS FOR SYSTEMIC USE > J02AB Imidazole derivatives > J02AB01 Miconazole
Anatomical Therapeutic Chemical (ATC) classification > S SENSORY ORGANS > S02 OTOLOGICALS > S02A ANTIINFECTIVES > S02AA Antiinfectives > S02AA13 Miconazole
USP drug classification > Antifungals > Miconazole
USP drug classification > Dermatological Agents > Topical Anti-infectives > Antifungals, Dermatological > Miconazole
Therapeutic category of drugs in Japan > 2  Agents affecting individual organs > 25  Urogenital and anal organ agents > 252  Genital organ agents > 2529  Others
Therapeutic category of drugs in Japan > 2  Agents affecting individual organs > 26  Epidermides > 265  Antiparasitic dermatosis agents > 2655  Imidazoles
Classification of Japanese OTC drugs > Drugs for women > 51 Other drugs for women
Classification of Japanese OTC drugs > Agents for integumentary system > 58 Ringworm drugs
Risk category of Japanese OTC drugs > First-class OTC drugs > Inorganic and organic chemicals > Miconazole
Risk category of Japanese OTC drugs > Second-class OTC drugs > Inorganic and organic chemicals > Miconazole
Drug groups > Antifungal > DG01883  Imidazole antifungal > DG00004  Miconazole
Drug groups > Metabolizing enzyme inhibitor > DG01643  CYP2C9 inhibitor > DG00004  Miconazole
Drug groups > Metabolizing enzyme inhibitor > DG02852  CYP3A/CYP3A4 inhibitor > DG00004  Miconazole
Drug classes > Antifungal > DG01883  Imidazole antifungal
Antimicrobials > Antifungals > Ergosterol biosynthesis inhibitor > Imidazole
Drugs listed in the Japanese Pharmacopoeia > Chemicals
Drug metabolizing enzymes and transporters [br08309.html] > Drug metabolizing enzymes
Rx-to-OTC switch list in the USA [br08315.html]
Rx-to-OTC switch list in Japan [br08314.html]

Comment
Imidazole derivative
Same as: C08070
Therapeutic category: 2529 2655
ATC code: A01AB09 A07AC01 D01AC02 G01AF04 J02AB01 S02AA13
Chemical structure group: DG00004
Product (DG00004): D00416<JP/US> D00882<JP/US>

Cross-references
CAS: 22832-87-7
PubChem: 7847946
ChEBI: 6924
LigandBox: D00882
NIKKAJI: J290.015G
